Pathway figure: Biosynthesis and enterohepatic circulation of BAs
Paper: A critical review of natural products driven correction of bile acid dysregulation: a therapeutic strategy for nonalcoholic fatty liver disease. Qing Peng, et al. Front Pharmacol. 2025 Nov 21;16(NA). PMC12678328, F2
Candidate Homo sapiens genes, from OCR of the figure and alias matching: CYP7A1, CYP27A1, CYP7B1, GCA

Caption: Biosynthesis and enterohepatic circulation of BAs. This diagram encapsulates the intricate pathway of BA metabolism, highlighting key steps from synthesis to circulation. BAs are synthesized from cholesterol in hepatocytes via two pathways: the classical (neutral) pathway, initiated by the rate-limiting enzyme CYP7A1, and the alternative (acidic) pathway, initiated by CYP27A1. Both pathways converge to produce the primary BAs, CA and CDCA, which are then conjugated with taurine (form TCA and TCDCA) or glycine (form GCA and GCDCA). These conjugated BAs are actively secreted into bile canaliculi primarily by the BSEP, with multidrug MRP2 facilitating the excretion of organic anions and sulfated BAs. In cholestatic conditions, hepatocytes utilize basolateral transporters like OSTα/β, MRP3, and MRP4 to redirect BAs into the systemic circulation, circumventing biliary obstruction. Following storage in the gallbladder, they are released postprandially into the duodenum to aid lipid absorption. In the intestine, the vast majority (∼95%) of BAs are reabsorbed in the terminal ileum via the ASBT. Within enterocytes, BAs bind to I-BABP and are exported into the portal blood through basolateral transporters like OSTα/β and MRP3. The small fraction of BAs that reaches the colon undergoes transformation by the gut microbiota, including deconjugation and 7α-dehydroxylation, converting primary BAs into secondary forms such as DCA, LCA or UDCA. These secondary BAs can then be reconjugated with glycine or taurine by the host liver or certain gut bacteria, forming conjugated secondary BAs such as GDCA, TDCA, GLCA, TLCA, GUDCA, and TUDCA. Finally, hepatocytes recapture the BAs from the portal circulation via NTCP and OATPs, completing the enterohepatic circulation. Through this continuous cycle, the composition of the human BA pool stabilizes to approximately 40% CA, 40% CDCA, and 20% DCA. BA, bile acid; CYP7A1: cholesterol 7α-hydroxylase; CA, cholic acid; CDCA, chenodeoxycholic acid, TCA, taurocholic acid; TCDCA, taurochenodeoxycholic acid; GCA, glycocholic acid; GCDCA, glycochenodeoxycholic acid; BSEP, bile salt export pump; MRP2, multidrug resistance-associated protein 2; OSTα/β, organic solute transporter α/β; MRP3, multidrug resistance-associated protein 3; MRP4, multidrug resistance-associated protein 4; ASBT, apical sodium-dependent BA transporter; I-BABP, ileal BA-binding protein; DCA, deoxycholic acid; LCA, lithocholic acid; UDCA, ursodeoxycholic acid; GDCA, glycodeoxycholic acid; TDCA, taurodeoxycholic acid; GLCA, glycolithocholic acid; TLCA, taurolithocholic acid; GUDCA, glycoursodeoxycholic acid; TUDCA, tauroursodeoxycholic acid; NTCP, basolateral sodium taurocholate co-transporting polypeptide; OATPs, organic anion-transporting polypeptides; The figure was created in https://BioRender.com
